3-chlorocatechol degradation I (ortho)

Source: MetaCyc pathway diagram

Processes:
1. O2 + 3-chlorocatechol => 2-chloro-cis,cis-muconate + 2 H+
   catalysed by: chlorocatechol 1,2-dioxygenase; ClcA; 3-chlorocatechol 1,2-dioxygenase 2; TcbC; TfdC
2. 2-chloro-cis,cis-muconate + H+ => (+)-5-chloromuconolactone
   catalysed by: chloromuconate cycloisomerase; chloromuconate cycloisomerase 2; TcbD; ClcB
3. (+)-5-chloromuconolactone => chloride + H+ + trans-dienelactone
   catalysed by: ClcB; TcbD; chloromuconate cycloisomerase I
4. H2O + trans-dienelactone => 2-maleylacetate + H+
   catalysed by: TfdE; CcaC (needs or is activated by Zn2+) (inhibited by EDTA); TcbE; ClcD
5. H+ + 2-maleylacetate + NAD(P)H => NAD(P)+ + 3-oxoadipate
   catalysed by: LinF; maleylacetate reductase; PcpE; MacA; ClcE; maleylacetate reductase 1; PnpE; TcbF; TftE; TcpD

Identifier: PWY-6089
